ROG1 (SGD:S000003112)
GO-CAM causal activity model. Organism: Saccharomyces cerevisiae S288C.

Annotated activities:
- ROG1 acts in lipid metabolic process [mutant phenotype: PMID 25433290]
- ROG1 has monoacylglycerol lipase activity [direct assay: PMID 25433290]
Other statements:
- ROG1 (located in cytoplasm) [direct assay: PMID 25433290]
- ROG1 (located in nucleus) [direct assay: PMID 25433290]